Organism: Escherichia coli O45:K1 (strain S88 / ExPEC)

Sub-pathway: L-tryptophan from chorismate
Step 5 of 5: Tryptophan synthase alpha chain, gene trpA (ECS88_1395), UniProt B7ML76, EC 4.2.1.20
  (1S,2R)-1-C-(indol-3-yl)glycerol 3-phosphate + L-serine = D-glyceraldehyde 3-phosphate + L-tryptophan + H2O [RHEA:10532]
  Function: The alpha subunit is responsible for the aldol cleavage of indoleglycerol phosphate to indole and glyceraldehyde 3-phosphate.
  Evidence for the pathway: by sequence model
Step 5 of 5: Tryptophan synthase beta chain, gene trpB (ECS88_1396), UniProt B7ML77, EC 4.2.1.20
  (1S,2R)-1-C-(indol-3-yl)glycerol 3-phosphate + L-serine = D-glyceraldehyde 3-phosphate + L-tryptophan + H2O [RHEA:10532]
  Cofactors: pyridoxal 5'-phosphate
  Evidence for the pathway: by sequence model

Pathway: L-tryptophan biosynthesis (amino-acid biosynthesis) in Escherichia coli O45:K1 (strain S88 / ExPEC).
